pathway: C5-Branched dibasic acid metabolism

ModelSEED model template for microbial. Each reaction is followed by the functional roles that bring it into a model.

L-threo-3-Methylaspartate <=> L-Glutamate (rxn00195; conditional)
2-Oxoglutarate + L-threo-3-Methylaspartate <=> L-Glutamate + Methyloxaloacetate (rxn02976; gapfilling)
CO2 + 2-Oxobutyrate <=> H+ + Methyloxaloacetate (rxn00736; conditional)
S-Citramalate <=> Pyruvate + Acetate (rxn00234; conditional)
Acetyl-CoA + S-Citramalate <=> Acetate + L-Citramalyl-CoA (rxn02257; conditional)
L-Citramalyl-CoA <=> H2O + Itaconyl-CoA (rxn01805; conditional)
ATP + CoA + Itaconate <=> ADP + Phosphate + Itaconyl-CoA (rxn01731; conditional)
Succinyl-CoA + Itaconate <=> Succinate + Itaconyl-CoA (rxn01734; conditional)
CoA + H+ + 2-Hydroxyglutarate <=> H2O + Glyoxalate + Propionyl-CoA (rxn00680; conditional)
H2O + Glyoxalate + Propionyl-CoA => CoA + H+ + (R)-2-Hydroxyglutarate (rxn15092; gapfilling)
H+ + cis-Aconitate <=> CO2 + Itaconate (rxn01605; conditional)
Succinyl-CoA + S-Citramalate <=> Succinate + L-Citramalyl-CoA (rxn02258; conditional)
S-Citramalate <=> H2O + Mesaconate (rxn02622; conditional)
  requires: (S)-2-methylmalate dehydratase (EC 4.2.1.34)
H2O + Mesaconate <=> L-threo-3-Methylmalate (rxn02623; gapfilling)
CoA + H+ + Mesaconate <=> H2O + Mesaconyl-CoA (rxn02624; gapfilling)
L-threo-3-Methylaspartate <=> NH3 + Mesaconate (rxn02625; conditional)
H2O + Citraconate <=> D-threo-3-Methylmalate (rxn02750; gapfilling)
ATP + NH3 + 4-Methylene-L-glutamate <=> PPi + AMP + H+ + 4-Methylene-L-glutamine (rxn01956; conditional)
H2O + 4-Methylene-L-glutamine <=> NH3 + 4-Methylene-L-glutamate (rxn01957; conditional)
H2O + Glyoxalate + Propionyl-CoA => CoA + H+ + (S)-2-Hydroxyglutarate (rxn15093; gapfilling)